Pathway figure: GPCRs pathway signaling
Paper: Decoding GPCR signaling reprogramming in cancer: molecular mechanisms and therapeutic implications. Shorouk Aldeyarbi, et al. Mol Med. 2026;32(NA). PMC13312576, F2

Caption: GPCRs pathway signaling. (i) a G-protein-dependent manner, where the ligand binds to the extracellular domain of the receptor, converting Gα-GDP (inactive state) to Gα-GTP (active state), which causes dissociation of the heterotrimer into Gα and the Gβγ dimer. Each Gα isoform and the Gβγ dimer regulates distinct signaling pathways by activating specific second messengers; (ii) regulatory and scaffolding roles of G-protein-independent manner (arrestin- dependent), upon receptor activation, G protein–coupled receptor kinases (GRKs) are recruited, which subsequently resulting in C-terminal phosphorylation, leading to two distinct functions of arrestin-pathway, blocking the engagement of G-protein to halt signaling activation of the activated receptors and initiating the machinery of the clathrin-dependent endocytic (initiates receptor endocytosis), in which receptors are degraded via lysosomes or recycled to cell surface. Arrestins also function as scaffolding proteins for downstream signaling pathways
